Mutation-inactivated TACR3 to TAC3-TACR3-PLC-PKC signaling pathway
KEGG network element N00884, Homo sapiens
Type: Variant

## Definition
TAC3 // TACR3* // GNAQ -> PLCB -> (Ca2+,DAG) -> PKC

## Steps
Step 1: TAC3 has lost its interaction with TACR3*.
Step 2: TACR3* has lost its interaction with GNAQ.
Step 3: GNAQ activates PLCB (PLCB1, PLCB2, PLCB3, PLCB4).
Step 4: PLCB leads to (Ca2+,DAG) (Calcium cation, Diacylglycerol).
Step 5: (Ca2+,DAG) activates PKC (PRKCA, PRKCB, PRKCG).

## Variants
* 6870v1 (TACR3*)  TACR3 mutation

## Metabolites
* Calcium cation (C00076)
* Diacylglycerol (C00165)

## Genes
* TAC3; tachykinin precursor 3 (GeneID 6866)
* TACR3; tachykinin receptor 3 (GeneID 6870)
* GNAQ; G protein subunit alpha q (GeneID 2776)
* PLCB1; phospholipase C beta 1 (GeneID 23236)
* PLCB2; phospholipase C beta 2 (GeneID 5330)
* PLCB3; phospholipase C beta 3 (GeneID 5331)
* PLCB4; phospholipase C beta 4 (GeneID 5332)
* PRKCA; protein kinase C alpha (GeneID 5578)
* PRKCB; protein kinase C beta (GeneID 5579)
* PRKCG; protein kinase C gamma (GeneID 5582)

## Network maps
* KISS1-GnRH-LH/FSH-E2 signaling (nt06323)
* Hypogonadotropic hypogonadism (nt06361)

## Diseases
* Hypogonadotropic hypogonadism (H00255)

## References
* Noel SD et al. TACR3 mutations disrupt NK3R function through distinct mechanisms in GnRH-deficient patients. FASEB J 28:1924-37 (2014) doi:10.1096/fj.13-240630
* Francou B et al. Normosmic congenital hypogonadotropic hypogonadism due to TAC3/TACR3 mutations: characterization of neuroendocrine phenotypes and novel mutations. PLoS One 6:e25614 (2011) doi:10.1371/journal.pone.0025614
* Gianetti E et al. TAC3/TACR3 mutations reveal preferential activation of gonadotropin-releasing hormone release by neurokinin B in neonatal life followed by reversal in adulthood. J Clin Endocrinol Metab 95:2857-67 (2010) doi:10.1210/jc.2009-2320
